roles of ß arrestin dependent recruitment of src kinases in gpcr signaling
Signed pathway graph from BioCarta. Organism: Homo sapiens.

Arrestin/SRC/Hck/c-Fgr promotes (+) degradation (process); neutrophil activation (process)
GTP activates or gives rise to (+) GDP; HRAS
Ligand/GPCR/g-beta/g-gamma is a complex of Ligand, GPCR/g-alpha-s/g-beta/g-gamma/GDP
Ligand/GPCR/g-beta/g-gamma activates or gives rise to (+) Ligand/GPCR(+)/g-beta/g-gamma
G-alpha-s/GTP is a complex of Ligand, GPCR/g-alpha-s/g-beta/g-gamma/GDP
ADRBK1 activates or gives rise to (+) Ligand/GPCR(+)/g-beta/g-gamma
Ligand/GPCR(+)/Arrestin is a complex of ARRB1, Ligand/GPCR(+)/g-beta/g-gamma
g-gamma/g-beta is a complex of ARRB1, Ligand/GPCR(+)/g-beta/g-gamma
Ligand/GPCR(+)/Arrestin/(SRC/Hck/c-Fgr) is a complex of SRC/Hck/c-Fgr, Ligand/GPCR(+)/Arrestin
Ligand/GPCR(+)/Arrestin/(SRC/Hck/c-Fgr) activates or gives rise to (+) DNM1; HRAS; Ligand/GPCR(+)/Arrestin/(SRC/Hck/c-Fgr)(cy)
HRAS activates or gives rise to (+) RAF1; GDP
RAF1 activates or gives rise to (+) MAP2K1
DNM1 activates or gives rise to (+) Ligand/GPCR(+)/Arrestin/(SRC/Hck/c-Fgr)(cy)
Ligand/GPCR(+)/Arrestin/(SRC/Hck/c-Fgr)(cy) promotes (+) degradation (process)
MAP2K1 activates or gives rise to (+) MAPK3; MAP2K2
MAP2K2 activates or gives rise to (+) MAPK3; MAP2K2; MAP2K1
MAPK1 activates or gives rise to (+) MAPK1; MAPK3
MAPK3 activates or gives rise to (+) MAPK1

Genes (10): ARRB1, DNM1, GRK2, HRAS, MAP2K1, MAP2K2, MAPK1, MAPK3, RAF1, SRC